# succinate semialdehyde reductase (NADPH)
KEGG ortholog K14465
EC: 1.1.1.-

## Reactions catalysed
  4-Hydroxybutanoic acid + NADP+ <=> Succinate semialdehyde + H+ + NADPH (R09281)

## Pathways
  Carbon fixation pathways in prokaryotes (map00720)
  Metabolic pathways (map01100)
  Microbial metabolism in diverse environments (map01120)
  Carbon metabolism (map01200)

## Modules
  Dicarboxylate-hydroxybutyrate cycle (M00374)
  Hydroxypropionate-hydroxybutylate cycle (M00375)

## References
  Berg IA et al. A 3-hydroxypropionate/4-hydroxybutyrate autotrophic carbon dioxide assimilation pathway in Archaea. Science 318:1782-6 (2007) doi:10.1126/science.1149976
  Ramos-Vera WH et al. Autotrophic carbon dioxide assimilation in Thermoproteales revisited. J Bacteriol 191:4286-97 (2009) doi:10.1128/JB.00145-09
